EC 4.2.3.3: methylglyoxal synthase

Reaction catalysed:
- dihydroxyacetone phosphate = methylglyoxal + phosphate
Comments:
- Does not act on D-glyceraldehyde 3-phosphate.
- Formerly EC 4.2.99.11.
Class: Lyases (EC 4.-.-.-) > Carbon-oxygen lyases (EC 4.2.-.-) > Acting on phosphates (EC 4.2.3.-)
Rhea reactions: dihydroxyacetone phosphate = methylglyoxal + phosphate (RHEA:17937)
Pathways recorded on its proteins:
- Carbohydrate biosynthesis; gluconeogenesis (24)
- Carbohydrate degradation; glycolysis; D-glyceraldehyde 3-phosphate from glycerone phosphate (24)

Swiss-Prot proteins (228 in 227 organisms):
- Acholeplasma laidlawii (strain PG-8A): mgsA (A9NF94)
- Actinobacillus pleuropneumoniae serotype 3 (strain JL03): mgsA (B0BR90)
- Actinobacillus pleuropneumoniae serotype 5b (strain L20): mgsA (A3N2E6)
- Actinobacillus pleuropneumoniae serotype 7 (strain AP76): mgsA (B3H2I5)
- Aeromonas salmonicida (strain A449): mgsA (A4SIB9)
- Agrobacterium fabrum (strain C58 / ATCC 33970) (Agrobacterium tumefaciens (strain C58)): mgsA (Q8UIV6)
- Aliivibrio fischeri (strain ATCC 700601 / ES114) (Vibrio fischeri): mgsA (Q5E4D0)
- Aliivibrio fischeri (strain MJ11) (Vibrio fischeri): mgsA (B5FF54)
- Aliivibrio salmonicida (strain LFI1238) (Vibrio salmonicida (strain LFI1238)): mgsA (B6EI79)
- Alkaliphilus metalliredigens (strain QYMF): mgsA (A6TQI6)
- Bacillus anthracis: mgsA (Q81ST9)
- Bacillus anthracis (strain A0248): mgsA (C3P5Q3)
- Bacillus anthracis (strain CDC 684 / NRRL 3495): mgsA (C3L8Q6)
- Bacillus cereus (strain 03BB102): mgsA (C1EN30)
- Bacillus cereus (strain AH187): mgsA (B7HL47)
- Bacillus cereus (strain AH820): mgsA (B7JH18)
- Bacillus cereus (strain ATCC 10987 / NRS 248): mgsA (Q73AW0)
- Bacillus cereus (strain ATCC 14579 / DSM 31 / CCUG 7414 / JCM 2152 / NBRC 15305 / NCIMB 9373 / NCTC 2599 / NRRL B-3711): mgsA (Q81FP3)
- Bacillus cereus (strain B4264): mgsA (B7HHT7)
- Bacillus cereus (strain G9842): mgsA (B7IPB1)
- Bacillus cereus (strain Q1): mgsA (B9IVQ6)
- Bacillus cereus (strain ZK / E33L): mgsA (Q63DJ9)
- Bacillus cytotoxicus (strain DSM 22905 / CIP 110041 / 391-98 / NVH 391-98): mgsA (A7GN71)
- Bacillus licheniformis (strain ATCC 14580 / DSM 13 / JCM 2505 / CCUG 7422 / NBRC 12200 / NCIMB 9375 / NCTC 10341 / NRRL NRS-1264 / Gibson 46): mgsA (Q65I51)
- Bacillus mycoides (strain KBAB4) (Bacillus weihenstephanensis): mgsA (A9VME4)
- Bacillus pumilus (strain SAFR-032): mgsA (A8FEI2)
- Bacillus subtilis (strain 168): mgsA (P42980)
- Bacillus thuringiensis (strain Al Hakam): mgsA (A0RBY7)
- Bacillus thuringiensis subsp. konkukian (strain 97-27): mgsA (Q6HL22)
- Bacillus velezensis (strain DSM 23117 / BGSC 10A6 / LMG 26770 / FZB42) (Bacillus amyloliquefaciens subsp. plantarum): mgsA (A7Z5Z9)
- Borrelia garinii subsp. bavariensis (strain ATCC BAA-2496 / DSM 23469 / PBi) (Borreliella bavariensis): mgsA (Q661Q5)
- Borreliella afzelii (strain PKo) (Borrelia afzelii): mgsA (Q0SNF0)
- Borreliella burgdorferi (strain ATCC 35210 / DSM 4680 / CIP 102532 / B31) (Borrelia burgdorferi): mgsA (O51339)
- Borreliella burgdorferi (strain ZS7) (Borrelia burgdorferi): mgsA (B7J1T7)
- Bos taurus (Bovine): TPI1 (Q5E956)
- Brevibacillus brevis (strain 47 / JCM 6285 / NBRC 100599): mgsA (C0ZCG5)
- Brucella abortus (strain 2308): mgsA (Q2YJP0)
- Brucella abortus (strain S19): mgsA (B2SC33)
- Brucella abortus biovar 1 (strain 9-941): mgsA (P0CB36)
- Brucella anthropi (strain ATCC 49188 / DSM 6882 / CCUG 24695 / JCM 21032 / LMG 3331 / NBRC 15819 / NCTC 12168 / Alc 37) (Ochrobactrum anthropi): mgsA (A6WYJ6)
- Brucella canis (strain ATCC 23365 / NCTC 10854 / RM-666): mgsA (A9MCX4)
- Brucella melitensis biotype 1 (strain ATCC 23456 / CCUG 17765 / NCTC 10094 / 16M): mgsA (P0A3Q2)
- Brucella melitensis biotype 2 (strain ATCC 23457): mgsA (C0RMI7)
- Brucella ovis (strain ATCC 25840 / 63/290 / NCTC 10512): mgsA (A5VVV1)
- Brucella suis (strain ATCC 23445 / NCTC 10510): mgsA (A9WW58)
- Brucella suis biovar 1 (strain 1330): mgsA (P0A3Q3)
- Burkholderia ambifaria (strain ATCC BAA-244 / DSM 16087 / CCUG 44356 / LMG 19182 / AMMD) (Burkholderia cepacia (strain AMMD)): mgsA (Q0BD88)
- Burkholderia ambifaria (strain MC40-6): mgsA (B1YU46)
- Burkholderia cenocepacia (strain ATCC BAA-245 / DSM 16553 / LMG 16656 / NCTC 13227 / J2315 / CF5610) (Burkholderia cepacia (strain J2315)): mgsA (B4E5R3)
- Burkholderia cenocepacia (strain HI2424): mgsA (A0K965)
- Burkholderia lata (strain ATCC 17760 / DSM 23089 / LMG 22485 / NCIMB 9086 / R18194 / 383): mgsA (Q39EA4)
- Burkholderia mallei (strain ATCC 23344): mgsA (Q62IJ3)
- Burkholderia mallei (strain NCTC 10229): mgsA (A2S4A9)
- Burkholderia mallei (strain NCTC 10247): mgsA (A3MI51)
- Burkholderia mallei (strain SAVP1): mgsA (A1V2G6)
- Burkholderia multivorans (strain ATCC 17616 / 249): mgsA (A9AJK3)
- Burkholderia orbicola (strain AU 1054): mgsA (Q1BUX2)
- Burkholderia orbicola (strain MC0-3): mgsA (B1JW38)
- Burkholderia pseudomallei (strain 1106a): mgsA (A3NT52)
- Burkholderia pseudomallei (strain 1710b): mgsA (Q3JUF3)
- Burkholderia pseudomallei (strain 668): mgsA (A3N7G3)
- Burkholderia pseudomallei (strain K96243): mgsA (Q63VS6)
- Burkholderia thailandensis (strain ATCC 700388 / DSM 13276 / CCUG 48851 / CIP 106301 / E264): mgsA (Q2SZS7)
- Burkholderia vietnamiensis (strain G4 / LMG 22486) (Burkholderia cepacia (strain R1808)): mgsA (A4JGH2)
- Caenorhabditis elegans: tpi-1 (Q10657)
- Caldanaerobacter subterraneus subsp. tengcongensis (strain DSM 15242 / JCM 11007 / NBRC 100824 / MB4) (Thermoanaerobacter tengcongensis): mgsA (Q8RBB6)
- Caldicellulosiruptor bescii (strain ATCC BAA-1888 / DSM 6725 / KCTC 15123 / Z-1320) (Anaerocellum thermophilum): mgsA (B9MRV5)
- Caldicellulosiruptor saccharolyticus (strain ATCC 43494 / DSM 8903 / Tp8T 6331): mgsA (A4XKM4)
- Canis lupus familiaris (Dog) (Canis familiaris): TPI1 (P54714)
- Carboxydothermus hydrogenoformans (strain ATCC BAA-161 / DSM 6008 / Z-2901): mgsA (Q3AEV6)
- Cellvibrio japonicus (strain Ueda107) (Pseudomonas fluorescens subsp. cellulosa): mgsA (B3PFP8)
- Citrobacter koseri (strain ATCC BAA-895 / CDC 4225-83 / SGSC4696): mgsA (A8AIB5)
- Clostridioides difficile (strain 630) (Peptoclostridium difficile): mgsA (Q18B16)
- Clostridium acetobutylicum (strain ATCC 824 / DSM 792 / JCM 1419 / IAM 19013 / LMG 5710 / NBRC 13948 / NRRL B-527 / VKM B-1787 / 2291 / W): mgsA (Q97IN6)
- Clostridium beijerinckii (strain ATCC 51743 / NCIMB 8052) (Clostridium acetobutylicum): mgsA (A6LPD6)
- Clostridium botulinum (strain Alaska E43 / Type E3): mgsA (B2V099)
- Clostridium botulinum (strain Eklund 17B / Type B): mgsA (B2TK64)
- Clostridium novyi (strain NT): mgsA (A0PZH3)
- Clostridium perfringens (strain 13 / Type A): mgsA (Q8XLN2)
- Clostridium perfringens (strain ATCC 13124 / DSM 756 / JCM 1290 / NCIMB 6125 / NCTC 8237 / Type A): mgsA (Q0TRM9)
- Clostridium perfringens (strain SM101 / Type A): mgsA (Q0SU08)
- Coxiella burnetii (strain Dugway 5J108-111): mgsA (A9KFK7)
- Coxiella burnetii (strain RSA 331 / Henzerling II): mgsA (A9ND61)
- Coxiella burnetii (strain RSA 493 / Nine Mile phase I): mgsA (Q83D86)
- Cronobacter sakazakii (strain ATCC BAA-894) (Enterobacter sakazakii): mgsA (A7ME47)
- Cupriavidus metallidurans (strain ATCC 43123 / DSM 2839 / NBRC 102507 / CH34) (Ralstonia metallidurans): mgsA (Q1LQ98)
- Cupriavidus pinatubonensis (strain JMP 134 / LMG 1197) (Cupriavidus necator (strain JMP 134)): mgsA (Q46YB8)
- Cupriavidus taiwanensis (strain DSM 17343 / BCRC 17206 / CCUG 44338 / CIP 107171 / LMG 19424 / R1) (Ralstonia taiwanensis (strain LMG 19424)): mgsA (B3R3G1)
- Danio rerio (Zebrafish) (Brachydanio rerio): tpi1a (Q1MTI4), tpi1b (Q90XG0)
- Edwardsiella ictaluri (strain 93-146): mgsA (C5BDP0)
- Enterobacter sp. (strain 638): mgsA (A4W8X5)
- Enterococcus faecalis (strain ATCC 700802 / V583): mgsA (Q837A4)
- Erwinia tasmaniensis (strain DSM 17950 / CFBP 7177 / CIP 109463 / NCPPB 4357 / Et1/99): mgsA (B2VDH0)
- Escherichia coli (strain 55989 / EAEC): mgsA (B7LE63)
- Escherichia coli (strain ATCC 8739 / DSM 1576 / NBRC 3972 / NCIMB 8545 / WDCM 00012 / Crooks): mgsA (B1IVW9)
- Escherichia coli (strain K12 / DH10B): mgsA (B1X8R7)
- Escherichia coli (strain K12 / MC4100 / BW2952): mgsA (C4ZQ89)
- Escherichia coli (strain K12): mgsA (P0A731)
- Escherichia coli (strain SE11): mgsA (B6I938)
- Escherichia coli (strain SMS-3-5 / SECEC): mgsA (B1LJ35)
- Escherichia coli O127:H6 (strain E2348/69 / EPEC): mgsA (B7UN42)
- Escherichia coli O139:H28 (strain E24377A / ETEC): mgsA (A7ZK67)
- Escherichia coli O157:H7: mgsA (P0A732)
- Escherichia coli O157:H7 (strain EC4115 / EHEC): mgsA (B5YT93)
- Escherichia coli O17:K52:H18 (strain UMN026 / ExPEC): mgsA (B7N3C6)
- Escherichia coli O45:K1 (strain S88 / ExPEC): mgsA (B7MIB7)
- Escherichia coli O6:H1 (strain CFT073 / ATCC 700928 / UPEC): mgsA (Q8FJ74)
- Escherichia coli O7:K1 (strain IAI39 / ExPEC): mgsA (B7NLF4)
- Escherichia coli O8 (strain IAI1): mgsA (B7M892)
- Escherichia coli O81 (strain ED1a): mgsA (B7MS74)
- Escherichia coli O9:H4 (strain HS): mgsA (A7ZYR5)
- Escherichia fergusonii (strain ATCC 35469 / DSM 13698 / CCUG 18766 / IAM 14443 / JCM 21226 / LMG 7866 / NBRC 102419 / NCTC 12128 / CDC 0568-73): mgsA (B7LNX3)
- Exiguobacterium artemiae (strain DSM 17290 / CCUG 55495 / CIP 109462 / JCM 13490 / 255-15) (Exiguobacterium sibiricum): mgsA (B1YKL9)
- Exiguobacterium sp. (strain ATCC BAA-1283 / AT1b): mgsA (C4L0B0)
- Gallus gallus (Chicken): TPI1 (P00940)
- Geobacillus kaustophilus (strain HTA426): mgsA (Q5KXW7)
- Geobacillus sp. (strain WCH70): mgsA (C5D3B8)
- Geobacillus thermodenitrificans (strain NG80-2): mgsA (A4IQ66)
- Giardia intestinalis (Giardia lamblia): P36186
- Gillisella ampelina (strain ATCC BAA-846 / DSM 112012 / S4) (Agrobacterium vitis): mgsA (B9JYQ6)
- Gorilla gorilla gorilla (Western lowland gorilla): TPI1 (Q2QD07)
- Haemophilus influenzae (strain 86-028NP): mgsA (Q4QJW2)
- Haemophilus influenzae (strain ATCC 51907 / DSM 11121 / KW20 / Rd): mgsA (P45120)
- Haemophilus influenzae (strain PittEE): mgsA (A5UBP8)
- Haemophilus influenzae (strain PittGG): mgsA (A5UF70)
- Hahella chejuensis (strain KCTC 2396): mgsA (Q2SK75)
- Halalkalibacterium halodurans (strain ATCC BAA-125 / DSM 18197 / FERM 7344 / JCM 9153 / C-125) (Bacillus halodurans): mgsA (Q9KC92)
- Histophilus somni (strain 129Pt) (Haemophilus somnus): mgsA (Q0I4N3)
- Histophilus somni (strain 2336) (Haemophilus somnus): mgsA (B0UW70)
- Homo sapiens (Human): TPI1 (P60174)
- Klebsiella variicola (strain 342) (Klebsiella pneumoniae): mgsA (B5XY41)
- Latilactobacillus sakei subsp. sakei (strain 23K) (Lactobacillus sakei subsp. sakei): mgsA (Q38WH3)
- Latimeria chalumnae (Coelacanth): P00941
- Leptospira borgpetersenii serovar Hardjo-bovis (strain JB197): mgsA (Q04UA7)
- Leptospira borgpetersenii serovar Hardjo-bovis (strain L550): mgsA (Q053R1)
- Leptospira interrogans serogroup Icterohaemorrhagiae serovar Lai (strain 56601): mgsA (Q8F7N5)
- Leptospira interrogans serogroup Icterohaemorrhagiae serovar copenhageni (strain Fiocruz L1-130): mgsA (Q72NU6)
- Listeria innocua serovar 6a (strain ATCC BAA-680 / CLIP 11262): mgsA (Q92AA2)
- Listeria monocytogenes serotype 4a (strain HCC23): mgsA (B8DC20)
- Listeria monocytogenes serotype 4b (strain CLIP80459): mgsA (C1KWK6)
- Listeria monocytogenes serotype 4b (strain F2365): mgsA (Q71YA9)
- Listeria monocytogenes serovar 1/2a (strain ATCC BAA-679 / EGD-e): mgsA (Q8Y5Z7)
- Listeria welshimeri serovar 6b (strain ATCC 35897 / DSM 20650 / CCUG 15529 / CIP 8149 / NCTC 11857 / SLCC 5334 / V8): mgsA (A0AK11)
- Lysinibacillus sphaericus (strain C3-41): mgsA (B1HTF1)
- Macaca fascicularis (Crab-eating macaque) (Cynomolgus monkey): TPI1 (Q60HC9)
- Macaca mulatta (Rhesus macaque): TPI1 (P15426)
- Mannheimia succiniciproducens (strain KCTC 0769BP / MBEL55E): mgsA (Q65UB4)
- Maridesulfovibrio salexigens (strain ATCC 14822 / DSM 2638 / NCIMB 8403 / VKM B-1763) (Desulfovibrio salexigens): mgsA (C6BZQ4)
- Mesocricetus auratus (Golden hamster): TPI1 (P86216)
- Moorella thermoacetica (strain ATCC 39073 / JCM 9320): mgsA (Q2RJ00)
- Mus musculus (Mouse): Tpi1 (P17751)
- Natranaerobius thermophilus (strain ATCC BAA-1301 / DSM 18059 / JW/NM-WN-LF): mgsA (B2A7A5)
- Oceanobacillus iheyensis (strain DSM 14371 / CIP 107618 / JCM 11309 / KCTC 3954 / HTE831): mgsA (Q8EQD4)
- Oleidesulfovibrio alaskensis (strain ATCC BAA-1058 / DSM 17464 / G20) (Desulfovibrio alaskensis): mgsA (Q30ZX0)
- Oryctolagus cuniculus (Rabbit): TPI1 (P00939)
- Oryzias latipes (Japanese rice fish) (Japanese killifish): tpi1 (Q589R5)
- Pan troglodytes (Chimpanzee): TPI1 (P60175)
- Pasteurella multocida (strain Pm70): mgsA (Q9CNN3)
- Pectobacterium atrosepticum (strain SCRI 1043 / ATCC BAA-672) (Erwinia carotovora subsp. atroseptica): mgsA (Q6D6C8)
- Pectobacterium carotovorum subsp. carotovorum (strain PC1): mgsA (C6DKX3)
- Photobacterium profundum (strain SS9): mgsA (Q6LST5)
- Photorhabdus laumondii subsp. laumondii (strain DSM 15139 / CIP 105565 / TT01) (Photorhabdus luminescens subsp. laumondii): mgsA (Q7N5Z7)
- Pongo abelii (Sumatran orangutan) (Pongo pygmaeus abelii): TPI1 (Q5R928)
- Procambarus clarkii (Red swamp crayfish) (Cambarus clarkii): F5A6E9
- Proteus mirabilis (strain HI4320): mgsA (B4EVE1)
- Pseudoalteromonas atlantica (strain T6c / ATCC BAA-1087): mgsA (Q15X77)
- Pseudoalteromonas translucida (strain TAC 125): mgsA (Q3IES7)
- Psychromonas ingrahamii (strain DSM 17664 / CCUG 51855 / 37): mgsA (A1SR75)
- Ralstonia nicotianae (strain ATCC BAA-1114 / GMI1000) (Ralstonia solanacearum): mgsA (Q8XXD0)
- Rattus norvegicus (Rat): Tpi1 (P48500)
- Rhizobium etli (strain ATCC 51251 / DSM 11541 / JCM 21823 / NBRC 15573 / CFN 42): mgsA (Q2KDT8)
- Rhizobium etli (strain CIAT 652): mgsA (B3PXK7)
- Rhizobium meliloti (strain 1021) (Ensifer meliloti) (Sinorhizobium meliloti): mgsA (Q92T28)
- Rhizobium rhizogenes (strain K84 / ATCC BAA-868) (Agrobacterium radiobacter): mgsA (B9J6R7)
- Saccharophagus degradans (strain 2-40 / ATCC 43961 / DSM 17024): mgsA (Q21L65)
- Salmonella agona (strain SL483): mgsA (B5F1W0)
- Salmonella arizonae (strain ATCC BAA-731 / CDC346-86 / RSK2980): mgsA (A9MHS6)
- Salmonella choleraesuis (strain SC-B67): mgsA (Q57QS7)
- Salmonella dublin (strain CT_02021853): mgsA (B5FR06)
- Salmonella enteritidis PT4 (strain P125109): mgsA (B5QZG6)
- Salmonella gallinarum (strain 287/91 / NCTC 13346): mgsA (B5R6C9)
- Salmonella heidelberg (strain SL476): mgsA (B4TE03)
- Salmonella newport (strain SL254): mgsA (B4T206)
- Salmonella paratyphi A (strain AKU_12601): mgsA (B5BBK4)
- Salmonella paratyphi A (strain ATCC 9150 / SARB42): mgsA (Q5PGC6)
- Salmonella paratyphi B (strain ATCC BAA-1250 / SPB7): mgsA (A9N6W4)
- Salmonella paratyphi C (strain RKS4594): mgsA (C0Q8C9)
- Salmonella schwarzengrund (strain CVM19633): mgsA (B4TSI9)
- Salmonella typhi: mgsA (P65351)
- Salmonella typhimurium (strain LT2 / SGSC1412 / ATCC 700720): mgsA (P65350)
- Scylla paramamosain (Mud crab): A0A1L5YRA2
- Serratia proteamaculans (strain 568): mgsA (A8GCM4)
- Shigella boydii serotype 18 (strain CDC 3083-94 / BS512): mgsA (B2TTT1)
- Shigella flexneri: mgsA (P0A733)
- Shouchella clausii (strain KSM-K16) (Alkalihalobacillus clausii): mgsA (Q5WGQ3)
- Sinorhizobium fredii (strain NBRC 101917 / NGR234): mgsA (C3MBY3)
- Sodalis glossinidius (strain morsitans): mgsA (Q2NU68)
- Sus scrofa (Pig): TPI1 (Q29371)
- Symbiobacterium thermophilum (strain DSM 24528 / JCM 14929 / IAM 14863 / T): mgsA (Q67NW2)
- Teredinibacter turnerae (strain ATCC 39867 / T7901): mgsA (C5BMN7)
- Thermoanaerobacter pseudethanolicus (strain ATCC 33223 / 39E) (Clostridium thermohydrosulfuricum): mgsA (B0KAD1)
- Thermoanaerobacter sp. (strain X514): mgsA (B0K427)
- Thermoanaerobacterium thermosaccharolyticum (Clostridium thermosaccharolyticum): mgsA (Q9XCV1)
- Thermotoga maritima (strain ATCC 43589 / DSM 3109 / JCM 10099 / NBRC 100826 / MSB8): mgsA (Q9X0R7)
- Thermus thermophilus (strain ATCC 27634 / DSM 579 / HB8): mgsA (Q5SHD6)
- Thermus thermophilus (strain ATCC BAA-163 / DSM 7039 / HB27): mgsA (Q72HP3)
- Treponema socranskii: mgsA (P58761)
- Vibrio atlanticus (strain LGP32) (Vibrio splendidus (strain Mel32)): mgsA (B7VS36)
- Vibrio campbellii (strain ATCC BAA-1116): mgsA (A7N2T8)
- Vibrio cholerae serotype O1 (strain ATCC 39315 / El Tor Inaba N16961): mgsA (Q9KLN2)
- Vibrio cholerae serotype O1 (strain ATCC 39541 / Classical Ogawa 395 / O395): mgsA (A5EZV8)
- Vibrio cholerae serotype O1 (strain M66-2): mgsA (C3LVX6)
- Vibrio parahaemolyticus serotype O3:K6 (strain RIMD 2210633): mgsA (Q87ID3)
- Vibrio vulnificus (strain CMCP6): mgsA (Q8D7M9)
- Vibrio vulnificus (strain YJ016): mgsA (Q7MEP0)
- Xenopus laevis (African clawed frog): tpi1 (Q7ZWN5)
- Xenopus tropicalis (Western clawed frog) (Silurana tropicalis): tpi1 (B0BM40)
- Yersinia enterocolitica serotype O:8 / biotype 1B (strain NCTC 13174 / 8081): mgsA (A1JMV3)
- Yersinia pestis: mgsA (Q8ZG71)
- Yersinia pestis (strain Pestoides F): mgsA (A4TKV8)
- Yersinia pestis bv. Antiqua (strain Angola): mgsA (A9R2N5)
- Yersinia pestis bv. Antiqua (strain Antiqua): mgsA (Q1CA21)
- Yersinia pestis bv. Antiqua (strain Nepal516): mgsA (Q1CGL4)
- Yersinia pseudotuberculosis serotype I (strain IP32953): mgsA (Q66CE4)
- Yersinia pseudotuberculosis serotype IB (strain PB1/+): mgsA (B2JYU0)
- Yersinia pseudotuberculosis serotype O:1b (strain IP 31758): mgsA (A7FJS2)
- Yersinia pseudotuberculosis serotype O:3 (strain YPIII): mgsA (B1JQQ0)
